EC 3.1.3.15: histidinol-phosphatase (BRENDA) (part 2 of 2)

Function:
- detailed enzyme structure analysis of structure PDB ID 5EQA at 1.32 A resolution, mass spectrometric analysis, overview. Residues Lys158/subunit A and Cys245/subunit B are involved in formation of Cys-Lys bridges in enzyme HPP; Medicago truncatula [Wang 2019]
- importance of a highly conserved aspartate residue accompanied by several aromatic amino acid residues present in motif 5 for HolPase activity; Corynebacterium glutamicum [Kulis-Horn 2017]
- the cocrystal structure of Mtb HolPase with HOLP reveals a unique mode of substrate binding, a multizinc active-site pocket, and a product-exit channel. Dephosphorylation mechanism of Mtb Hol-Pase, overview; Mycobacterium tuberculosis [Jha 2018]
- the histidinol phosphate dephosphorylation reaction occurs at the interface between N- and C-terminal domains, structure-function relationship, active site structure with bound substrate, overview; Medicago truncatula [Ruszkowski 2016]
- evolution (distribution of Cg0911 orthologues within bacteria, sequences and structure motifs comparisons, phylogenetic analysis, overview); Corynebacterium glutamicum [Kulis-Horn 2017]
- evolution (distribution of HisN orthologues within bacteria, sequences and structure motifs comparisons, phylogenetic analysis, overview); Corynebacterium glutamicum [Kulis-Horn 2017]
- evolution (enzyme Mtb HolPase belongs to the IMPase family, it is not an active inositol monophosphate phosphatase (IMPase) but a histidinol phosphate phosphatase (HolPase)); Mycobacterium tuberculosis [Jha 2018]
- malfunction (deletion of hisN in Corynebacterium glutamicum results in pronounced L-histidine bradytrophy instead of complete auxotrophy. Growth of the DELTAhisN mutant is visible after several days of incubation on minimal medium plates without L-histidine. Addition of L-histidine abolishes the observed growth defect completely. Complementation of the DELTAhisN growth defect is observed with gene cg0911); Corynebacterium glutamicum [Kulis-Horn 2017]
- malfunction (deletion of the histidinol-phosphate phosphatase gene hisN results in histidine auxotrophy); Corynebacterium glutamicum [Kulis-Horn 2014]
- physiological function (IMPase-like HPPs play a role only in His biosynthesis); Medicago truncatula [Ruszkowski 2016]
- physiological function (gene cg0911 encodes an enzyme with HolPase activity, the hisN paralogue gene cg0911 can complement the growth defect of mutant DELTAhisN. Enzyme Cg0911 is positively feedback regulated by L-histidinol); Corynebacterium glutamicum [Kulis-Horn 2017]
- physiological function (the enzyme encoded by the Rv3137 gene, belonging to the inositol monophosphatase (IMPase) family, functions as the Mtb HolPase and specifically dephosphorylates histidinol phosphate); Mycobacterium tuberculosis [Jha 2018]

Localisation:
- chloroplast; Arabidopsis thaliana [Nourbakhsh 2015]
- extracellular; Serratia marcescens [Sugiura 1987]
- plastid; Arabidopsis thaliana [Petersen 2010]

Variants:
- generation of a DELTAhisN single mutant, a DELTAhisN DELTAcg0911 double mutant, and a quintuple mutant, lacking hisN and all its paralogues, phenotypes, overview. No further reduction of growth of the DELTAhisN DELTAcg0911 double or the DELTAhisN DELTAcg0911 DELTAimpA DELTAsuhB DELTAcysQ quintuple mutant as compared to the DELTAhisN single mutant. Supplementation with L-histidine results in the same growth of all mutants. Expression of impA, suhB or cysQ does not improve the growth of the DELTAhisN strain on minimal medium. Beside the complementation by hisN itself, a complementation of the DELTAhisN growth defect is only observed with cg0911. Although the complementation assay clearly demonstrates HolPase activity of the cg0911 gene product in vivo if expressed on a multiple copy plasmid, this activity does not account for L-histidine biosynthesis in a measurable degree if present in single copy under control of the native promotor; Corynebacterium glutamicum [Kulis-Horn 2017]
- D12A (shows only traces of the wild type activity); Escherichia coli [Rangarajan 2006]
- D17N (inactive); Lactococcus lactis subsp. lactis [Ghodge 2013]
- D213A (site-directed mutagenesis); Mycobacterium tuberculosis [Jha 2018]
- D228N (the mutant shows reduced catalytic efficiency and kcat is reduced by approximately 6000fold compared to the wild type enzyme); Lactococcus lactis subsp. lactis [Ghodge 2013]
- D44A (site-directed mutagenesis); Mycobacterium tuberculosis [Jha 2018]
- D83A (site-directed mutagenesis); Mycobacterium tuberculosis [Jha 2018]
- E115Q (the mutant shows reduced catalytic efficiency compared to the wild type enzyme); Lactococcus lactis subsp. lactis [Ghodge 2013]
- E18A (shows about 5% of the wild-type activity); Escherichia coli [Rangarajan 2006]
- E67A (site-directed mutagenesis); Mycobacterium tuberculosis [Jha 2018]
- G195R (conserved Gly, required for histinol-phosphate phosphatase activity); Arabidopsis thaliana [Petersen 2010]
- H230N (inactive); Lactococcus lactis subsp. lactis [Ghodge 2013]
- H42N (the mutant shows reduced catalytic efficiency compared to the wild type enzyme); Lactococcus lactis subsp. lactis [Ghodge 2013]
- R160A (inactive); Lactococcus lactis subsp. lactis [Ghodge 2013]
- R197M (the mutant shows reduced catalytic efficiency compared to the wild type enzyme); Lactococcus lactis subsp. lactis [Ghodge 2013]
- T151A (site-directed mutagenesis, inactive mutant); Medicago truncatula [Ruszkowski 2016]
- T88A (site-directed mutagenesis); Mycobacterium tuberculosis [Jha 2018]
- Y117A (the mutant shows reduced catalytic efficiency compared to the wild type enzyme); Lactococcus lactis subsp. lactis [Ghodge 2013]
- Y117F (the mutant shows increased catalytic efficiency compared to the wild type enzyme); Lactococcus lactis subsp. lactis [Ghodge 2013]
- Y157F (the mutant shows reduced catalytic efficiency compared to the wild type enzyme); Lactococcus lactis subsp. lactis [Ghodge 2013]
- Y161A (the mutant shows reduced catalytic efficiency compared to the wild type enzyme); Lactococcus lactis subsp. lactis [Ghodge 2013]
- Y161F (the mutant shows reduced catalytic efficiency compared to the wild type enzyme); Lactococcus lactis subsp. lactis [Ghodge 2013]

Subunits:
- covalent dimerization of MtHPP, a monomer of MtHPP has an alphabetaalphabetaalpha-sandwich-like arrangement. The N-terminal domain, which forms an alpha + beta structure, covers residues from the N-terminus to Glu201. Two long alpha-helices (alpha1 and alpha2) are separated by a mobile loop. The eight-stranded beta-sheet of the N-terminal domain contains a alpha-loop motif (residues 131-149), where the beta1 strand is flanked by strands beta2 and beta3. Moreover, a loop between strands beta3 and beta4 encompasses the helix beta3. Strands beta3-beta8 have antiparallel organization. The linker between the N- and C-terminal domains consists of residues between Val202 and Asp209. An extensive interface between the N- and C-terminal domains results in the rigidity of the entire structure, meaning that there is no hinge between the two domains, and they cannot move independently. The C-terminal domain, residues Leu210-Trp326, constitutes an alpha/beta/alpha fold, in which the mixed parallel/antiparallel beta-sheet is sandwiched between helices alpha6, eta7 (310 helix), and alpha8 from one side (close to the beta-sheet of the N-terminal domain) and eta4, alpha5, and alpha9 from the other. MtHPP dimeric assembly is stabilized by intermolecular Lys-CH2-Cys covalent bonds; Medicago truncatula [Ruszkowski 2016]
- the dimer is stabilized largely by hydrogen bonds, salt bridges, and van der Waals interactions. Asp189, Val149, Arg183, Asp202, Ala119, Arg171, Asn90, Arg93, Ile31, Arg122, and Ala186 of one monomer form hydrogen-bonding interactions with Arg185, Ile31, Asn90, Arg93, Arg122, Asp179, Tyr187, Gly199, Ser148, Gln121, and Ala186, respectively, of the other monomer and vice versa. There are two catalytic sites in the dimer, but only one product-exit channel shared by the two monomers at the dimer interface; Mycobacterium tuberculosis [Jha 2018]
- x * 16000-18000, SDS-PAGE; Salmonella enterica subsp. enterica serovar Typhimurium [Houston 1974a, Houston 1974b]
- x * 60000, SDS-PAGE, recombinant GST-fusion protein; Arabidopsis thaliana [Nourbakhsh 2015]
- dimer (2 * 19903, in the presence of Mg2+ and histidinol phosphate, ESI mass spectrometry); Escherichia coli [Rangarajan 2006]
- dimer (2 * 28620, recombinant enzyme, SDS-PAGE); Mycobacterium tuberculosis [Jha 2018]
- dimer (2 * 30378, recombinant enzyme, mass spectrometry, the monomer is with the N-terminal SNA linker that resides after cleavage with tobacco etch virus protease, plus the difference from the two added methylene groups (24 Da) with SNAMSS adduct (577.6 Da) that most probably is an artifact resulting from the MS experiment); Medicago truncatula [Ruszkowski 2016]
- homotetramer (4 * 29500, dynamic light scattering); Thermus thermophilus [Omi 2007]
- homotetramer (4 * 29976); Thermus thermophilus [Omi 2004]
- homotetramer (4 * 29976, calculated from sequence of cDNA); Thermus thermophilus [Omi 2007]
- monomer (1 * 39000, gel filtration); Thermococcus onnurineus [Lee 2008]

Molecular weight:
- 118000 Da (dynamic light scattering); Thermus thermophilus [Omi 2007]
- 119900 Da (calculated from sequence of cDNA); Thermus thermophilus [Omi 2007]
- 19903 Da (2 * 19903, in the presence of Mg2+ and histidinol phosphate, ESI mass spectrometry); Escherichia coli [Rangarajan 2006]
- 29500 Da (4 * 29500, dynamic light scattering); Thermus thermophilus [Omi 2007]
- 29976 Da (4 * 29976); Thermus thermophilus [Omi 2004]
- 29976 Da (4 * 29976, calculated from sequence of cDNA); Thermus thermophilus [Omi 2007]
- 38000 Da (preparative PAGE); Saccharomyces cerevisiae [Millay 1973]
- 39000 Da (gel filtration); Thermococcus onnurineus [Lee 2008]
- 41300 Da; Buchnera aphidicola [Clark 1998]
- 46000 Da; Salmonella enterica subsp. enterica serovar Typhimurium [Staples 1979]
- 46000 Da (Mn2+ precipitiation, antibody affinity chromatography, selective proteolysis); Salmonella enterica subsp. enterica serovar Typhimurium [Staples 1980]
- 52000 Da (disc gel electrophoresis); Salmonella enterica subsp. enterica serovar Typhimurium [Houston 1974a, Houston 1974b]
- 56000 Da (about, recombinant enzyme, gel filtration); Mycobacterium tuberculosis [Jha 2018]
- 61358 Da (dimer, mass spectrometry); Medicago truncatula [Ruszkowski 2016]
- 75000 Da (gel filtration); Salmonella enterica subsp. enterica serovar Typhimurium [Brady 1973]
- 92000 Da (gel filtration); Thermus thermophilus [Omi 2004]

pH optimum:
- 6.5; Thermococcus onnurineus [Lee 2008]
- 6.5-7; Salmonella enterica subsp. enterica serovar Typhimurium [Brady 1973]
- 7.3-7.4 (recombinant enzyme); Corynebacterium glutamicum [Kulis-Horn 2017]
- 7.4; Corynebacterium glutamicum [Kulis-Horn 2017]
- 7.5; Arabidopsis thaliana [Nourbakhsh 2015]
- 7.5 (in the absence of divalent metal ions); Salmonella enterica subsp. enterica serovar Typhimurium [Houston 1974a]
- 8; Corynebacterium glutamicum [Kulis-Horn 2017]
- 8 (recombinant enzyme); Corynebacterium glutamicum, Mycobacterium tuberculosis [Kulis-Horn 2017, Jha 2018]
- 8.4; Medicago truncatula [Ruszkowski 2016]
- 8.5-8.8; Saccharomyces cerevisiae [Gorman j.A.; Hu 1969]
- 8.8; Saccharomyces cerevisiae [Millay 1973]
- 9; Neurospora crassa [Ames 1957]

pH range:
- 4.5-9; Salmonella enterica subsp. enterica serovar Typhimurium [Brady 1973]
- 5-10; Salmonella enterica subsp. enterica serovar Typhimurium [Millay 1973]
- 6-9; Saccharomyces cerevisiae [Millay 1973]
- 6.5-9.5 (recombinant enzyme, activity range, profile overview); Corynebacterium glutamicum [Kulis-Horn 2017]
- 7-10 (recombinant enzyme, maximal Cg0911 activity is observed at around pH 8 and is only little reduced at pH 7.35, followed by a sharp loss in activity towards more acidic conditions. The drop in activity towards more alkaline conditions is less pronounced, the enzyme exhibits still 30% of its activity at around pH 10, profile overview); Corynebacterium glutamicum [Kulis-Horn 2017]
- 7-9.5; Saccharomyces cerevisiae [Gorman j.A.; Hu 1969]

Temperature optimum:
- 22 °C (assay at room temperature); Medicago truncatula [Ruszkowski 2016]
- 30 °C; Corynebacterium glutamicum [Kulis-Horn 2017]
- 30 °C (recombinant enzyme); Corynebacterium glutamicum [Kulis-Horn 2017]
- 35-40 °C; Corynebacterium glutamicum [Kulis-Horn 2017]
- 35-40 °C (recombinant enzyme HisN); Corynebacterium glutamicum [Kulis-Horn 2017]
- 37 °C; Saccharomyces cerevisiae [Millay 1973]
- 37 °C (recombinant enzyme); Mycobacterium tuberculosis [Jha 2018]

Temperature range:
- 20-40 °C (maximal Cg0911 activity at 30°C and less than 5% of this activity remains at 40°C, profile overview); Corynebacterium glutamicum [Kulis-Horn 2017]
- 20-50 °C (maximal HisN activity at 35-40°C, no activity at 50°C, profile overview); Corynebacterium glutamicum [Kulis-Horn 2017]
- 40 °C (less than 5% residual activity); Corynebacterium glutamicum [Kulis-Horn 2017]

Thermal stability:
- 37-80 °C (stable up to 60°C, complete loss of activity at 80°C); Saccharomyces cerevisiae [Millay 1973]
- 54 °C (50% loss of phosphatase activity in 2 min); Salmonella enterica subsp. enterica serovar Typhimurium [Brady 1973]
- 65 °C (15 min, stable); Saccharomyces cerevisiae [Gorman j.A.; Hu 1969]
- 80 °C (complete loss after 10 min); Saccharomyces cerevisiae [Millay 1973]

Crystal structure:
- 25% (w/v) polyethylene glycol 3350, 0.2M MgCl2 and 0.1 M Tris-HCl (pH 8.5) by the sitting drop vapor diffusion, or 30% (w/v) polyethylene glycol monomethyl ether, 0.05 M CaCl2, and 0.1 M Bis-Tris (pH 6.5) by the micro-batch method; Escherichia coli [Rangarajan 2006]
- microbatch crystallization method; Thermococcus onnurineus NA1 [Jung 2009]
- purified enzyme in complex with products histidiol or phosphate, or substrate histidinol phosphate with Mg2+, or Lys-CH2-Cys, sitting drop vapor diffusion, mixing of 19 mg/ml protein solution with crystallization solution containing 15% PEG 3350, and 0.2 M diammonium hydrogen phosphate, pH 8.0, or 30% PEG 3350, 0.1 M Bis-Tris, pH 6.5, 0.2 M ammonium acetate, and 10 mM magnesium acetate, over the reservoir supplemented with 100 mM formaldehyde to complete cross-linking between Lys158 and Cys245 and vitrified in Paraton-N, X-ray diffraction structure determination and analysis at 1.19-1.36 A resolution; Medicago truncatula [Ruszkowski 2016]
- purified recombinant enzyme, histidinol-phosphate phosphatase (mthpp) with intermolecular cross-link between Lys158 and Cys245, X-ray diffraction structure analysis of structure PDB ID 5EQA at 1.32 A resolution, mass spectrometric analysis; Medicago truncatula [Wang 2019]
- purified recombinant wild-type enzyme free or in complex with substrate histidinol phosphate, hanging drop vapor diffusion method, mixing of 0.0015 ml of protein solution containing 0.1 mM Zn2+ and 7.5 mM substrate for the complexed crystals, with 0.015 ml of reservoir solution containing 1 M ammonium sulfate, and 750 nl additive which is praseodymium (III) acetate hydrate, 35-40 days, 23°C, X-ray diffraction structure determination and analysis at 1.95 A and 2.90 A, respectively; Mycobacterium tuberculosis [Jha 2018]
- sitting drop vapor diffusion method, using 25% (w/v) PEG 4000, 0.1 M sodium acetate (pH 4.6), and 0.2 M ammonium sulfate; Lactococcus lactis subsp. lactis [Ghodge 2013]
- two crystal forms by the handing-drop vapour-diffusion technique; Thermus thermophilus [Omi 2004]
- vapour diffusion method with 0.68 M sodium malonate and 100 mM Tris-HCl (pH 8.5); Thermus thermophilus [Omi 2007]

Cloning:
- expressed in Escherichia coli; Thermus thermophilus [Omi 2007]
- expressed in Escherichia coli BL21(DE3) cells; Lactococcus lactis subsp. lactis [Ghodge 2013]
- expressed in Escherichia coli BL21(DE3)pLysS cells; Streptomyces coelicolor [Marineo 2008]
- expressed in Escherichia coli strain BL21(DE3); Escherichia coli [Rangarajan 2006]
- expressed in Streptomyces coelicolor M145; Arabidopsis thaliana [Petersen 2010]
- expression in Escherichia coli; Thermus thermophilus, Corynebacterium glutamicum [Omi 2004, Kulis-Horn 2017]
- gene cg0911 or cgl0800, sequence comparisons; Corynebacterium glutamicum [Kulis-Horn 2017]
- gene hisN or cg0910, sequence comparisons; Corynebacterium glutamicum [Kulis-Horn 2017]
- gene hisN or Rv3137, DNA and amino acid sequence analysis, sequence comparisons and phylogenetic analysis, recombinant expression of His-tagged wild-type and mutant enzymes in Escherichia coli and Mycobacterium smegmatis strain mc24517; Mycobacterium tuberculosis [Jha 2018]
- His-tagged version expressed in Escherichia coli Rosetta (DE3) pLysS; Thermococcus onnurineus NA1 [Jung 2009]

Purification:
- immobilized metal ion affinity chromatography (Ni2+), gel filtration; Thermococcus onnurineus NA1 [Jung 2009]
- Ni-NTA affinity chromatography; Lactococcus lactis subsp. lactis [Ghodge 2013]
- Ni-NTA column chromatography; Streptomyces coelicolor [Marineo 2008]
- nickel-nitrilotriacetic acid column chromatography; Escherichia coli [Rangarajan 2006]
- recombinant His-tagged wild-type and mutant enzymes from Escherichia coli by nickel affinity chromatography and gel filtration; Mycobacterium tuberculosis [Jha 2018]
- recombinant protein; Corynebacterium glutamicum [Kulis-Horn 2017]
- TALON metal affinity column chromatography and Superdex 200 10/300 gel filtration; Thermococcus onnurineus [Lee 2008]
- the recombinant enzyme; Thermus thermophilus [Omi 2004]

Renaturation:
- from urea solution; Saccharomyces cerevisiae [Millay 1973]

Application:
- drug development (the absence of a histidine biosynthesis pathway in humans, coupled with histidine essentiality for survival of the important human pathogen Mycobacterium tuberculosis (Mtb), underscores the importance of the bacterial enzymes of this pathway as major antituberculosis drug targets); Mycobacterium tuberculosis [Jha 2018]

Names used:
- 11419457 (locus name); Medicago truncatula [Ruszkowski 2016]
- At4g39120; Arabidopsis thaliana [Nourbakhsh 2015]
- cg0910; Corynebacterium glutamicum [Kulis-Horn 2017]
- Cg0911; Corynebacterium glutamicum [Kulis-Horn 2017]
- Cgl0800; Corynebacterium glutamicum [Kulis-Horn 2017]
- HisB-N (N-terminal domain of the bifunctional enzyme HisB with histidinol phosphate phosphatase activity); Escherichia coli [Rangarajan 2006]
- hisN; Streptomyces coelicolor, Corynebacterium glutamicum, Mycobacterium tuberculosis [Marineo 2008, Kulis-Horn 2014, Kulis-Horn 2017, Jha 2018]
- HisN7; Arabidopsis thaliana [Nourbakhsh 2015]
- HisPPase; Thermus thermophilus [Omi 2004, Omi 2007]
- histidinol phosphate phosphatase; Thermus thermophilus, Streptomyces coelicolor, Thermococcus onnurineus, Escherichia coli, Medicago truncatula, Mycobacterium tuberculosis [Omi 2007, Marineo 2008, Lee 2008, Rangarajan 2006, Ruszkowski 2016, Jha 2018, Wang 2019]
- histidinol-phosphate phosphatase; Corynebacterium glutamicum [Kulis-Horn 2014]
- histinol-phosphate phosphatase; Thermococcus onnurineus NA1 [Jung 2009]
- histinol-phosphate phosphatase (myoinositol monophosphatase-like2, IMPL2); Arabidopsis thaliana [Petersen 2010]
- HOL-P phosphatase; Salmonella enterica, Corynebacterium glutamicum [Brilli 2004, Kulis-Horn 2014]
- HOLP; Medicago truncatula [Ruszkowski 2016]
- HolPase; Streptomyces coelicolor, Corynebacterium glutamicum, Mycobacterium tuberculosis [Marineo 2008, Kulis-Horn 2017, Jha 2018]
- HolPase (member of the DDDD phosphohydrolase/phosphotransferase superfamily); Thermococcus onnurineus [Lee 2008]
- HPase; Escherichia coli [Rangarajan 2006]
- HPP; Lactococcus lactis subsp. lactis, Medicago truncatula [Ghodge 2013, Wang 2019]
- IMPase-like HolPase; Corynebacterium glutamicum [Kulis-Horn 2017]
- IMPase-like HPP; Medicago truncatula [Ruszkowski 2016]
- IMPL2; Arabidopsis thaliana [Nourbakhsh 2015]
- inositol monophosphatase-like HolPase; Corynebacterium glutamicum [Kulis-Horn 2017]
- L-histidinol phosphate phosphatase; Lactococcus lactis subsp. lactis [Ghodge 2013]
- L-histidinol-phosphate phosphohydrolase; Streptomyces coelicolor [Marineo 2008]
- Mtb HolPase; Mycobacterium tuberculosis [Jha 2018]
- MtHPP; Medicago truncatula [Ruszkowski 2016]
- Rv3137; Mycobacterium tuberculosis [Jha 2018]
- SCO5208; Streptomyces coelicolor [Marineo 2008]
- TON_0887; Thermococcus onnurineus NA1 [Jung 2009]
- TON_0887-derived protein; Thermococcus onnurineus [Lee 2008]

References:
[Staples 1980] Staples, M.A.; Houston, L.L. Purification of the bifunctional enzyme imidazoleglycerolphosphate dehydratase-histidinol phosphatase of Salmonella typhimurium (1980), Biochim. Biophys. Acta, 613, 210-219.
[Brady 1973] Brady, D.R.; Houston, L.L. Some properties of the catalytic sites of imidazoleglycerol phosphate dehydratase-histidinol phosphate phosphatase, a bifunctional enzyme from Salmonella typhimurium (1973), J. Biol. Chem., 248, 2588-2592.
[Staples 1979] Staples, M.A.; Houston, L.L. Proteolytic degradation of imidazoleglycerolphosphate dehydratase-histidinol phosphatase from Salmonella typhimurium and the isolation of a resistant bifunctional core enzyme (1979), J. Biol. Chem., 254, 1395-1401.
[Sugiura 1987] Sugiura, M.; Suzuki, S.; Kisumi M. Improvement of histidine-producing strains of Serratia marcescens by cloning of a mutant allele of the histidine operon on a mini-F plasmid vector (1987), Agric. Biol. Chem., 2, 371-377.
[Houston 1974a] Houston, L.L.; Graham, M.E. Divalent metal Ion effects on a mutant histidinol phophate phosphatase from Samonella typhimurium (1974), Arch. Biochem. Biophys., 162, 513-522.
[Houston 1974b] Houston, L.L.; Millay, Jr., H. Effect of sulfhydryl reagents on the activity of histidinolphosphatase from Salmonella typhimurium and bakers¦s yeast (1974), Biochim. Biophys. Acta, 370, 216-226.
[Millay 1973] Millay, H.; Houston, L.L. Purification and properties of yeast histidinol phosphate phosphatase (1973), Biochemistry, 12, 2591-2596.
[Gorman j.A.; Hu 1969] Gorman j.A.; Hu, A.S.L. The separation and partial characterization of L-histidinol phosphatase and an alkaline phosphatase of saccharomyces cerevisiae (1969), J. Biol. Chem., 244, 1645-1650.
[Ames 1957] Ames, B.N. The biosynthesis of histidine: L-histidinol phosphate phosphatase (1957), J. Biol. Chem., 226, 583-593.
[Clark 1998] Clark, M.A.; Baumann, L.; Baumann, P. Buchnera aphidicola (aphid ndosymbiont) contains genes encoding enzymes of histidine biosynthesis (1998), Curr. Microbiol., 37, 356-358.
[Omi 2004] Omi, R.; Goto, M.; Nakagawa, N.; Miyahara, I.; Hirotsu, K. Expression, purification and preliminary X-ray characterization of histidinol phosphate phosphatase (2004), Acta Crystallogr. Sect. D, 60, 574-576.
[Brilli 2004] Brilli, M.; Fani, R. Molecular evolution of hisB genes (2004), J. Mol. Evol., 58, 225-237.
[Omi 2007] Omi, R.; Goto, M.; Miyahara, I.; Manzoku, M.; Ebihara, A.; Hirotsu, K. Crystal structure of monofunctional histidinol phosphate phosphatase from Thermus thermophilus HB8 (2007), Biochemistry, 46, 12618-12627.
[Marineo 2008] Marineo, S.; Cusimano, M.G.; Limauro, D.; Coticchio, G.; Puglia, A.M. The histidinol phosphate phosphatase involved in histidine biosynthetic pathway is encoded by SCO5208 (hisN) in Streptomyces coelicolor A3(2) (2008), Curr. Microbiol., 56, 6-13.
[Lee 2008] Lee, H.S.; Cho, Y.; Lee, J.H.; Kang, S.G. Novel monofunctional histidinol-phosphate phosphatase of the DDDD superfamily of phosphohydrolases (2008), J. Bacteriol., 190, 2629-2632.
[Rangarajan 2006] Rangarajan, E.S.; Proteau, A.; Wagner, J.; Hung, M.N.; Matte, A.; Cygler, M. Structural snapshots of Escherichia coli histidinol phosphate phosphatase along the reaction pathway (2006), J. Biol. Chem., 281, 37930-37941.
[Jung 2009] Jung, H.I.; Lee, H.S.; An, Y.J.; Cho, Y.; Lee, J.H.; Kang, S.G.; Cha, S.S. Crystallization and preliminary X-ray crystallographic analysis of a novel histidinol-phosphate phosphatase from Thermococcus onnurineus NA1 (2009), Acta Crystallogr. Sect. F, 65, 472-474.
[Petersen 2010] Petersen, L.N.; Marineo, S.; Mandala, S.; Davids, F.; Sewell, B.T.; Ingle, R.A. The missing link in plant histidine biosynthesis: arabidopsis myoinositol monophosphatase-like2 encodes a functional histidinol-phosphate phosphatase (2010), Plant Physiol., 152, 1186-1196.
[Ghodge 2013] Ghodge, S.V.; Fedorov, A.A.; Fedorov, E.V.; Hillerich, B.; Seidel, R.; Almo, S.C.; Raushel, F.M. Structural and mechanistic characterization of L-histidinol phosphate phosphatase from the polymerase and histidinol phosphatase family of proteins (2013), Biochemistry, 52, 1101-1112.
[Kulis-Horn 2014] Kulis-Horn, R.K.; Persicke, M.; Kalinowski, J. Histidine biosynthesis, its regulation and biotechnological application in Corynebacterium glutamicum (2014), Microb. Biotechnol., 7, 5-25.
[Kulis-Horn 2017] Kulis-Horn, R.; Rueckert, C.; Kalinowski, J.; Persicke, M. Sequence-based identification of inositol monophosphatase-like histidinol-phosphate phosphatases (HisN) in Corynebacterium glutamicum, Actinobacteria, and beyond (2017), BMC Microbiol., 17, 161 .
[Nourbakhsh 2015] Nourbakhsh, A.; Collakova, E.; Gillaspy, G. Characterization of the inositol monophosphatase gene family in Arabidopsis (2015), Front. Plant Sci., 5, 725 .
[Ruszkowski 2016] Ruszkowski, M.; Dauter, Z. Structural studies of Medicago truncatula histidinol phosphate phosphatase from inositol monophosphatase superfamily reveal details of penultimate step of histidine biosynthesis in plants (2016), J. Biol. Chem., 291, 9960-9973 .
[Jha 2018] Jha, B.; Kumar, D.; Sharma, A.; Dwivedy, A.; Singh, R.; Biswal, B.K. Identification and structural characterization of a histidinol phosphate phosphatase from Mycobacterium tuberculosis (2018), J. Biol. Chem., 293, 10102-10118 .
[Wang 2019] Wang, J. Crystallographic identification of spontaneous oxidation intermediates and products of protein sulfhydryl groups (2019), Protein Sci., 28, 472-477.